Pathway: L-histidine degradation into L-glutamate
Organism: Sus scrofa (Pig)

Class: Amino-acid degradation

Sub-pathway: L-glutamate from N-formimidoyl-L-glutamate (transferase route)
Step 1 of 1: Formimidoyltransferase-cyclodeaminase, gene FTCD, UniProt P53603, EC 2.1.2.5, 4.3.1.4
  N-formimidoyl-L-glutamate + (6S)-5,6,7,8-tetrahydrofolate => 5-formimidoyltetrahydrofolate + L-glutamate [RHEA:15097] PMID:7901203
  5-formimidoyltetrahydrofolate + 2 H(+) => (6R)-5,10-methenyltetrahydrofolate + NH4(+) [RHEA:22736] PMID:7901203
  Location: Cytoplasm, cytosol. Golgi apparatus. Cytoplasm, cytoskeleton, microtubule organizing center, centrosome, centriole
  Function: Folate-dependent enzyme, that displays both transferase and deaminase activity. Serves to channel one-carbon units from formiminoglutamate to the folate pool.
  Function: Binds and promotes bundling of vimentin filaments originating from the Golgi.
  Evidence for the pathway: curator inference (PMID:7901203)
